Organism: Homo sapiens
Source: CollecTRI2
Regulator class: candidate transcription cofactor
Content: signed links from curated resources and from text mining of abstracts (ExTRI2); counts in brackets are statements of an increase or a decrease

Activated targets (22):
- APOBEC3B (apolipoprotein B mRNA editing enzyme catalytic subunit 3B): ExTRI2; PMID 30723127
- TP73 (tumor protein p73): ExTRI2; PMID 12789260
- MATK (megakaryocyte-associated tyrosine kinase): ExTRI2; PMID 35814238
- AKT1 (AKT serine/threonine kinase 1): ExTRI2; PMID 32372865
- FGFRL1 (fibroblast growth factor receptor like 1): ExTRI2; PMID 33643049
- IL2 (interleukin 2): ExTRI2; PMID 35814238
- PPP3CA (protein phosphatase 3 catalytic subunit alpha): ExTRI2; PMID 33643049
- BCL2 (BCL2 apoptosis regulator): ExTRI2; PMID 11035066
- IVL (involucrin): ExTRI2; PMID 9747874
- IFNG (interferon gamma): ExTRI2 (2 up, 0 down); PMID 11502078, 11035066
- KCNIP3 (potassium voltage-gated channel interacting protein 3): ExTRI2; PMID 35361964
- SYK (spleen associated tyrosine kinase): ExTRI2; PMID 35814238
- IL6 (interleukin 6): ExTRI2; PMID 35814238
- PPARGC1A (PPARG coactivator 1 alpha): ExTRI2; PMID 30930854
- FFAR4 (free fatty acid receptor 4): ExTRI2; PMID 32431178
- DRAM2 (DNA damage regulated autophagy modulator 2): ExTRI2 (2 up, 0 down); PMID 36926607
- DYRK1B (dual specificity tyrosine phosphorylation regulated kinase 1B): ExTRI2; PMID 20857490
- CXCL8 (C-X-C motif chemokine ligand 8): ExTRI2; PMID 33643049
- UCP1 (uncoupling protein 1): ExTRI2; PMID 30930854
- HMOX1 (heme oxygenase 1): ExTRI2; PMID 32431178
- FGF16 (fibroblast growth factor 16): ExTRI2; PMID 33643049
- IL4 (interleukin 4): ExTRI2; PMID 35814238

Repressed targets (59):
- ALPL (alkaline phosphatase, biomineralization associated): ExTRI2; PMID 23341573
- BCL2L11 (BCL2 like 11): ExTRI2; PMID 37397090
- BDP1 (BDP1 general transcription factor IIIB subunit): ExTRI2; PMID 11024049
- BGLAP (bone gamma-carboxyglutamate protein): ExTRI2; PMID 23341573
- BNIP3 (BCL2 interacting protein 3): ExTRI2 (0 up, 3 down); PMID 36129061
- BRCA1 (BRCA1 DNA repair associated): ExTRI2, TRRUST, TFactS (0 up, 6 down); PMID 17106239, 21701264, 23108140
- CASP1 (caspase 1): ExTRI2; PMID 32580621
- CCNA2 (cyclin A2): ExTRI2 (0 up, 8 down); PMID 15077161, 9823308, 10713176, 19648966, 17726381, 9547295
- CD86 (CD86 molecule): ExTRI2 (0 up, 2 down); PMID 35046806, 29313809
- CDC25A (cell division cycle 25A): ExTRI2; PMID 10373518
- CDK1 (cyclin dependent kinase 1): ExTRI2 (0 up, 3 down); PMID 7784051, 7784052
- CDK2 (cyclin dependent kinase 2): ExTRI2 (0 up, 4 down); PMID 37397090, 17726381, 11435596, 17043661
- CDKN1B (cyclin dependent kinase inhibitor 1B): ExTRI2; PMID 18056467
- CTNNB1 (catenin beta 1): ExTRI2; PMID 15188427
- CXCR1 (C-X-C motif chemokine receptor 1): ExTRI2; PMID 29313809
- DAP (death associated protein): ExTRI2; PMID 24189068
- DCTN6 (dynactin subunit 6): ExTRI2; PMID 18056467
- DHFR (dihydrofolate reductase): ExTRI2, NTNU Curated (0 up, 2 down); PMID 11158299, 12588981
- DNMT1 (DNA methyltransferase 1): ExTRI2 (1 up, 2 down); PMID 18311151, 22969435
- DNMT3B (DNA methyltransferase 3 beta): ExTRI2, TRRUST (1 up, 2 down); PMID 24316981, 20071580
- E2F1 (E2F transcription factor 1): ExTRI2 (1 up, 5 down); PMID 7478595, 11313936, 8575214, 28289097, 10848600, 10760093, 9766653, 36129061 and 2 more
- E2F2 (E2F transcription factor 2): ExTRI2; PMID 19509021
- E2F4 (E2F transcription factor 4): ExTRI2, TRRUST (0 up, 3 down); PMID 8575214, 12006580, 9724731, 36129061
- ESR1 (estrogen receptor 1): ExTRI2 (1 up, 3 down); PMID 15923424, 12789259, 16760287, 20946668
- EZH2 (enhancer of zeste 2 polycomb repressive complex 2 subunit): ExTRI2 (0 up, 3 down); PMID 20881251
- FGFR1 (fibroblast growth factor receptor 1): ExTRI2; PMID 32973083
- FOXO1 (forkhead box O1): ExTRI2; PMID 37397090
- HOXA5 (homeobox A5): ExTRI2; PMID 24189068
- IL17RE (interleukin 17 receptor E): ExTRI2; PMID 29313809
- IL1B (interleukin 1 beta): ExTRI2; PMID 32580621
- MAP2K6 (mitogen-activated protein kinase kinase 6): ExTRI2 (1 up, 1 down); PMID 29313809
- MAPK3 (mitogen-activated protein kinase 3): ExTRI2 (1 up, 1 down); PMID 29313809
- MCIDAS (multiciliate differentiation and DNA synthesis associated cell cycle protein): ExTRI2 (0 up, 2 down); PMID 37577572
- MIR216A (microRNA 216a): ExTRI2; PMID 33786633
- MMP2 (matrix metallopeptidase 2): ExTRI2 (0 up, 2 down); PMID 25774540
- MTOR (mechanistic target of rapamycin kinase): ExTRI2; PMID 36926607
- MYB (MYB proto-oncogene, transcription factor): ExTRI2 (0 up, 2 down); PMID 9361185, 28973440
- MYBL2 (MYB proto-oncogene like 2): ExTRI2 (1 up, 3 down); PMID 9361185, 11464857, 10200489, 9426463
- MYC (MYC proto-oncogene, bHLH transcription factor): ExTRI2; PMID 14716294
- MYOD1 (myogenic differentiation 1): ExTRI2, SIGNOR (0 up, 4 down); PMID 10801445, 9671483
- NFKB2 (nuclear factor kappa B subunit 2): ExTRI2; PMID 29313809
- NLRP3 (NLR family pyrin domain containing 3): ExTRI2; PMID 32580621
- PARP1 (poly(ADP-ribose) polymerase 1): ExTRI2 (0 up, 4 down); PMID 29313809, 28842672, 29622785
- PCNA (proliferating cell nuclear antigen): ExTRI2; PMID 9766653
- POU5F1 (POU class 5 homeobox 1): ExTRI2 (0 up, 2 down); PMID 28091581, 28842672
- PRKAB1 (protein kinase AMP-activated non-catalytic subunit beta 1): ExTRI2 (2 up, 1 down); PMID 28534819
- RAD51 (RAD51 recombinase): ExTRI2, TRRUST (0 up, 3 down); PMID 21701264, 31092693
- SIRT1 (sirtuin 1): ExTRI2 (2 up, 1 down); PMID 28534819
- SKP2 (S-phase kinase associated protein 2): ExTRI2; PMID 21630295
- SLC1A5 (solute carrier family 1 member 5): ExTRI2; PMID 23353822
- SOX2 (SRY-box transcription factor 2): ExTRI2 (0 up, 3 down); PMID 25576924, 28091581, 28842672
- STS (steroid sulfatase): ExTRI2; PMID 32580621
- SYT17 (synaptotagmin 17): ExTRI2; PMID 26341151
- TERT (telomerase reverse transcriptase): ExTRI2; PMID 18818403
- TGFB1 (transforming growth factor beta 1): ExTRI2; PMID 9205103
- TNF (tumor necrosis factor): ExTRI2 (1 up, 1 down); PMID 35814238, 11345690
- WNT4 (Wnt family member 4): ExTRI2; PMID 37725511
- WNT8A (Wnt family member 8A): ExTRI2; PMID 37725511
- XPC (XPC complex subunit, DNA damage recognition and repair factor): ExTRI2; PMID 26565512

Targets with no sign in the literature, given a negative sign by the database's default rules (20):
- CASP3 (caspase 3): ExTRI2; PMID 31789417
- ALB (albumin): ExTRI2; PMID 16452305
- POMC (proopiomelanocortin): ExTRI2; PMID 15701640
- TIA1 (TIA1 cytotoxic granule associated RNA binding protein): ExTRI2; PMID 17485552
- BTG1 (BTG anti-proliferation factor 1): ExTRI2; PMID 17485552
- NUP62 (nucleoporin 62): ExTRI2; PMID 36926607
- PCDHA2 (protocadherin alpha 2): ExTRI2; PMID 17485552
- AR (androgen receptor): ExTRI2; PMID 17178887
- RB1 (RB transcriptional corepressor 1): ExTRI2; PMID 25056122
- MAT2A (methionine adenosyltransferase 2A): ExTRI2; PMID 17317269
- SERPINB2 (serpin family B member 2): ExTRI2; PMID 16397580
- RGS1 (regulator of G protein signaling 1): ExTRI2; PMID 17485552
- BAX (BCL2 associated X, apoptosis regulator): ExTRI2; PMID 31789417
- MYCN (MYCN proto-oncogene, bHLH transcription factor): ExTRI2; PMID 16931907
- CGRRF1 (cell growth regulator with ring finger domain 1): ExTRI2; PMID 17485552
- LIN54 (lin-54 DREAM MuvB core complex component): ExTRI2; PMID 21813705
- STMN1 (stathmin 1): ExTRI2; PMID 12446714
- E2F3 (E2F transcription factor 3): ExTRI2; PMID 18385796
- HBP1 (HMG-box transcription factor 1): ExTRI2; PMID 11486012, 9671483
- NANOG (Nanog homeobox): ExTRI2; PMID 25724006

Regulator: RBL2 (RB transcriptional corepressor like 2)
